MNXR175783: RXN-10646.c

Reaction: plectaniaxanthin (MNXM165076) + H2O (WATER) = myxol (MNXM736627)
Not balanced or not checked.
Compounds:
- plectaniaxanthin (MNXM165076; metacycM:CPD-11448), C40H56O2, charge 0, SMILES CC1=C(/C=C/C(C)=C/C=C/C(C)=C/C=C/C=C(C)/C=C/C=C(C)/C=C/C=C(C)/C=C/C(O)C(C)(C)O)C(C)(C)CCC1
- H2O (WATER; mnx:WATER), H2O, charge 0, SMILES [H]O[H]
- myxol (MNXM736627; metacycM:CPD-11449), C40H56O3, charge 0, SMILES CC1=C(/C=C/C(C)=C/C=C/C(C)=C/C=C/C=C(C)/C=C/C=C(C)/C=C/C=C(C)/C=C/C(O)C(C)(C)O)C(C)(C)C[C@H](O)C1

The same reaction in each source database:
- ModelSEED rxn20999 (RXN-10646.c): H2O + plectaniaxanthin = 2 H+ + Myxol
